HIP1 (SGD:S000003423)
GO-CAM causal activity model. Organism: Saccharomyces cerevisiae S288C.

Annotated activities:
- HIP1 has high-affinity L-histidine transmembrane transporter activity [mutant phenotype: PMID 5447432]
- HIP1 acts in manganese ion transport [mutant phenotype: PMID 9790586]
- HIP1 acts in histidine transport [mutant phenotype: PMID 3905514]
Other statements:
- HIP1 (located in cell periphery) [high throughput direct assay: PMID 26928762]
- HIP1 (located in endoplasmic reticulum) [high throughput direct assay: PMID 26928762]
- HIP1 (located in plasma membrane) [mutant phenotype: PMID 3905514]